RHEA:21636: hydroxycinnamate 4-beta-glucosyltransferase

Enzyme classification: EC 2.4.1.126, hydroxycinnamate 4-beta-glucosyltransferase
Equation: (E)-4-coumarate + UDP-alpha-D-glucose = 4-O-(beta-D-glucosyl)-trans-4-coumarate + UDP + H(+)
Left side:
- (E)-4-coumarate [trans-4-coumarate]: CHEBI:12876; formula C9H7O3, charge -1; SMILES O=C([O-])/C=C/c1ccc(O)cc1
- UDP-alpha-D-glucose [UDP-α-D-glucose(2−)]: CHEBI:58885; formula C15H22N2O17P2, charge -2; SMILES O=c1ccn([C@@H]2O[C@H](COP(=O)([O-])OP(=O)([O-])O[C@H]3O[C@H](CO)[C@@H](O)[C@H](O)[C@H]3O)[C@@H](O)[C@H]2O)c(=O)[nH]1
Right side:
- 4-O-(beta-D-glucosyl)-trans-4-coumarate [4-O-β-D-glucosyl-trans-4-coumarate]: CHEBI:79066; formula C15H17O8, charge -1; SMILES O=C([O-])/C=C/c1ccc(O[C@@H]2O[C@H](CO)[C@@H](O)[C@H](O)[C@H]2O)cc1
- UDP [UDP(3−)]: CHEBI:58223; formula C9H11N2O12P2, charge -3; SMILES O=c1ccn([C@@H]2O[C@H](COP(=O)([O-])OP(=O)([O-])[O-])[C@@H](O)[C@H]2O)c(=O)[nH]1
- H(+) [hydron]: CHEBI:15378; formula H, charge 1; SMILES [H+]
Reaction SMILES (left to right): O=C([O-])/C=C/C1=CC=C(O)C=C1.O=C1C=CN([C@@H]2O[C@H](COP(=O)([O-])OP(=O)([O-])O[C@H]3O[C@H](CO)[C@@H](O)[C@H](O)[C@H]3O)[C@@H](O)[C@H]2O)C(=O)N1>>O=C([O-])/C=C/C1=CC=C(O[C@@H]2O[C@H](CO)[C@@H](O)[C@H](O)[C@H]2O)C=C1.O=C1C=CN([C@@H]2O[C@H](COP(=O)([O-])OP(=O)([O-])[O-])[C@@H](O)[C@H]2O)C(=O)N1.[H+]
Status: approved, chemically balanced.
Gene Ontology function: GO:0047218 hydroxycinnamate 4-beta-glucosyltransferase activity
Cross-references: MetaCyc 2.4.1.126-RXN; KEGG R02951
Comment: Published in: Fleuriet, A., Macheix, J.J., Suen, R. and Ibrahim, R.K. Partial purifiction and some properties of a hydroxycinnamoyl glucosyltransferase from tomato fruits. Z. Naturforsch. C: Biosci. 35 (1980) 967–972.

Enzymes curated in Swiss-Prot (5 proteins, 1 organisms):
- Arabidopsis thaliana (Mouse-ear cress): UGT84A3, UDP-glycosyltransferase 84A3 (O23401; experimental; PMID:11042211, PMID:11187886); UGT84A4, UDP-glycosyltransferase 84A4 (O23402; experimental; PMID:11187886); UGT72E3, UDP-glycosyltransferase 72E3 (O81498; experimental; PMID:11042211, PMID:15907484, PMID:24667164); UGT84A1, UDP-glycosyltransferase 84A1 (Q5XF20; experimental; PMID:11042211, PMID:11187886); UGT72E2, UDP-glycosyltransferase 72E2 (Q9LVR1; experimental; PMID:11042211, PMID:15907484, PMID:16995900, PMID:21149736, PMID:24667164)

Literature: PMID:11042211
